Polyethylene Glycols
Homo sapiens, Comparative Toxicogenomics Database, MeSH D011092

Polyethylene Glycols results in increased secretion of protein:
- ALB (PMID 22558349)

Polyethylene Glycols results in increased expression of mRNA:
- CDH1 (PMID 22558349)

Polyethylene Glycols results in increased activity of protein:
- CYP1A2 (PMID 22558349)

Polyethylene Glycols results in decreased expression of mRNA:
- ITGB1 (PMID 22558349)

Interactions in context:
- [Polyethylene Glycols binds to PON1 protein] inhibits the reaction [Paraoxon results in decreased activity of ACHE protein] (PMID 22414384)
- [ormosil binds to Polyethylene Glycols] which results in increased expression of ADRB2 mRNA (PMID 24888373)
- [ormosil binds to Polyethylene Glycols] which results in increased expression of AKAP12 mRNA (PMID 24888373)
- ALB protein results in increased uptake of [Polyethylene Glycols binds to Gold] (PMID 28433809)
- [ormosil binds to Polyethylene Glycols] which results in increased expression of AMPD3 mRNA (PMID 24888373)
- [ormosil binds to Polyethylene Glycols] which results in decreased expression of ANG mRNA (PMID 24888373)
- [ormosil binds to Polyethylene Glycols] which results in increased expression of ANGPTL4 mRNA (PMID 24888373)
- [ormosil binds to Polyethylene Glycols] which results in decreased expression of ANK3 mRNA (PMID 24888373)
- [ormosil binds to Polyethylene Glycols] which results in increased expression of ANPEP mRNA (PMID 24888373)
- [ormosil binds to Polyethylene Glycols] which results in increased expression of ANTXR2 mRNA (PMID 24888373)
- [ormosil binds to Polyethylene Glycols] which results in decreased expression of ANXA9 mRNA (PMID 24888373)
- [ormosil binds to Polyethylene Glycols] which results in increased expression of ARHGEF4 mRNA (PMID 24888373)
- [ormosil binds to Polyethylene Glycols] which results in decreased expression of ATP8B3 mRNA (PMID 24888373)
- [ormosil binds to Polyethylene Glycols] which results in decreased expression of BAAT mRNA (PMID 24888373)
- [Silver analog co-treated with Polyethylene Glycols] results in increased expression of BAX mRNA (PMID 27021274)
- [ormosil binds to Polyethylene Glycols] which results in increased expression of BCAR3 mRNA (PMID 24888373)
- [Silver analog co-treated with Polyethylene Glycols] results in increased expression of BCL2 mRNA (PMID 27021274)
- [ormosil binds to Polyethylene Glycols] which results in increased expression of BMP6 mRNA (PMID 24888373)
- [ormosil binds to Polyethylene Glycols] which results in increased expression of C6ORF141 mRNA (PMID 24888373)
- [ormosil binds to Polyethylene Glycols] which results in decreased expression of CA9 mRNA (PMID 24888373)
- [Silver analog co-treated with Polyethylene Glycols] results in increased expression of CASP3 mRNA (PMID 27021274)
- [ormosil binds to Polyethylene Glycols] which results in increased expression of CCDC68 mRNA (PMID 24888373)
- [ormosil binds to Polyethylene Glycols] which results in increased expression of CCK mRNA (PMID 24888373)
- [Silver analog co-treated with Polyethylene Glycols] results in increased secretion of CCL2 protein (PMID 27021274)
- [ormosil binds to Polyethylene Glycols] which results in decreased expression of CCN2 mRNA (PMID 24888373)
- [ormosil binds to Polyethylene Glycols] which results in increased expression of CCN3 mRNA (PMID 24888373)
- [Silver analog co-treated with Polyethylene Glycols] results in decreased expression of CCNB1 mRNA (PMID 27021274)
- [ormosil binds to Polyethylene Glycols] which results in increased expression of CD274 mRNA (PMID 24888373)
- [ormosil binds to Polyethylene Glycols] which results in increased expression of CD55 mRNA (PMID 24888373)
- [ormosil binds to Polyethylene Glycols] which results in increased expression of CDCP1 mRNA (PMID 24888373)
- [ormosil binds to Polyethylene Glycols] which results in decreased expression of CDH16 mRNA (PMID 24888373)
- [ormosil binds to Polyethylene Glycols] which results in decreased expression of CEBPD mRNA (PMID 24888373)
- [ormosil binds to Polyethylene Glycols] which results in increased expression of CEMIP mRNA (PMID 24888373)
- [ormosil binds to Polyethylene Glycols] which results in increased expression of CNIH3 mRNA (PMID 24888373)
- [ormosil binds to Polyethylene Glycols] which results in decreased expression of CNN1 mRNA (PMID 24888373)
- [ormosil binds to Polyethylene Glycols] which results in increased expression of COL13A1 mRNA (PMID 24888373)
- [ormosil binds to Polyethylene Glycols] which results in increased expression of CSF1R mRNA (PMID 24888373)
- [ormosil binds to Polyethylene Glycols] which results in increased expression of CXCL5 mRNA (PMID 24888373)
- [ormosil binds to Polyethylene Glycols] which affects the expression of CXCL8 mRNA (PMID 24888373)
- [ormosil binds to Polyethylene Glycols] which results in increased expression of CXCL8 protein (PMID 24888373)
- [ormosil binds to Polyethylene Glycols] which results in decreased expression of CXCR7 mRNA (PMID 24888373)
- [ormosil binds to Polyethylene Glycols] which results in increased expression of CYP11A1 mRNA (PMID 24888373)
- [ormosil binds to Polyethylene Glycols] which results in increased expression of CYRIA mRNA (PMID 24888373)
- [ormosil binds to Polyethylene Glycols] which results in increased expression of DCLK1 mRNA (PMID 24888373)
- [ormosil binds to Polyethylene Glycols] which results in increased expression of DDIT4 mRNA (PMID 24888373)
- [ormosil binds to Polyethylene Glycols] which results in increased expression of DNMBP mRNA (PMID 24888373)
- [ormosil binds to Polyethylene Glycols] which results in increased expression of F2RL1 mRNA (PMID 24888373)
- [ormosil binds to Polyethylene Glycols] which results in decreased expression of FGA mRNA (PMID 24888373)
- [ormosil binds to Polyethylene Glycols] which results in decreased expression of FGB mRNA (PMID 24888373)
- [ormosil binds to Polyethylene Glycols] which results in increased expression of FOXD1 mRNA (PMID 24888373)
- [ormosil binds to Polyethylene Glycols] which results in decreased expression of FOXJ1 mRNA (PMID 24888373)
- [ormosil binds to Polyethylene Glycols] which results in increased expression of FOXQ1 mRNA (PMID 24888373)
- [ormosil binds to Polyethylene Glycols] which results in increased expression of FST mRNA (PMID 24888373)
- [ormosil binds to Polyethylene Glycols] which results in increased expression of G0S2 mRNA (PMID 24888373)
- [ormosil binds to Polyethylene Glycols] which results in increased expression of GEM mRNA (PMID 24888373)
- [ormosil binds to Polyethylene Glycols] which results in decreased expression of GJB1 mRNA (PMID 24888373)
- [ormosil binds to Polyethylene Glycols] which results in increased expression of HAS2 mRNA (PMID 24888373)
- [Polyethylene Glycols binds to Gold] which results in increased expression of HAVCR1 protein (PMID 28433809)
- [ormosil binds to Polyethylene Glycols] which results in decreased expression of HGD mRNA (PMID 24888373)
- [ormosil binds to Polyethylene Glycols] which results in increased expression of HRK mRNA (PMID 24888373)
- [ormosil binds to Polyethylene Glycols] which results in increased expression of IL11 mRNA (PMID 24888373)
- [ormosil binds to Polyethylene Glycols] which affects the expression of IL1B mRNA (PMID 24888373)
- [Polyethylene Glycols binds to Gold] which results in increased expression of IL6 protein (PMID 28433809)
- [ormosil binds to Polyethylene Glycols] which results in decreased expression of ITIH5 mRNA (PMID 24888373)
- [ormosil binds to Polyethylene Glycols] which results in decreased expression of KCNJ16 mRNA (PMID 24888373)
- [ormosil binds to Polyethylene Glycols] which results in increased expression of KCNMA1 mRNA (PMID 24888373)
- [ormosil binds to Polyethylene Glycols] which results in decreased expression of KRT4 mRNA (PMID 24888373)
- [ormosil binds to Polyethylene Glycols] which results in decreased expression of LBH mRNA (PMID 24888373)
- [ormosil binds to Polyethylene Glycols] which results in decreased expression of LGALS2 mRNA (PMID 24888373)
- [ormosil binds to Polyethylene Glycols] which results in decreased expression of LINC03041 mRNA (PMID 24888373)
- [ormosil binds to Polyethylene Glycols] which results in increased expression of LINGO1 mRNA (PMID 24888373)
- [ormosil binds to Polyethylene Glycols] which results in increased expression of LIPG mRNA (PMID 24888373)
- [ormosil binds to Polyethylene Glycols] which results in decreased expression of LPAR5 mRNA (PMID 24888373)
- [ormosil binds to Polyethylene Glycols] which results in decreased expression of LTB mRNA (PMID 24888373)
- [ormosil binds to Polyethylene Glycols] which results in increased expression of LY6K mRNA (PMID 24888373)
- [ormosil binds to Polyethylene Glycols] which results in increased expression of MARCHF4 mRNA (PMID 24888373)
- [ormosil binds to Polyethylene Glycols] which results in increased expression of MCTP1 mRNA (PMID 24888373)
- [ormosil binds to Polyethylene Glycols] which results in increased expression of MIR100HG mRNA (PMID 24888373)
- [ormosil binds to Polyethylene Glycols] which results in increased expression of MMP1 mRNA (PMID 24888373)
- [ormosil binds to Polyethylene Glycols] which results in increased expression of MT1E mRNA (PMID 24888373)
- [ormosil binds to Polyethylene Glycols] which results in increased expression of MT1L mRNA (PMID 24888373)
- [ormosil binds to Polyethylene Glycols] which results in increased expression of MT1X mRNA (PMID 24888373)
- [ormosil binds to Polyethylene Glycols] which results in decreased expression of NCF2 mRNA (PMID 24888373)
- [ormosil binds to Polyethylene Glycols] which results in decreased expression of NEFH mRNA (PMID 24888373)
- [ormosil binds to Polyethylene Glycols] which results in decreased expression of NFE2 mRNA (PMID 24888373)
- [ormosil binds to Polyethylene Glycols] which results in increased expression of NR1D1 mRNA (PMID 24888373)
- [ormosil binds to Polyethylene Glycols] which results in increased expression of NT5E mRNA (PMID 24888373)
- [ormosil binds to Polyethylene Glycols] which results in increased expression of NTSR1 mRNA (PMID 24888373)
- [ormosil binds to Polyethylene Glycols] which results in increased expression of OTUB2 mRNA (PMID 24888373)
- [ormosil binds to Polyethylene Glycols] which results in increased expression of PALM2AKAP2 mRNA (PMID 24888373)
- [ormosil binds to Polyethylene Glycols] which results in increased expression of PDK4 mRNA (PMID 24888373)
- [ormosil binds to Polyethylene Glycols] which results in decreased expression of PDZK1 mRNA (PMID 24888373)
- [ormosil binds to Polyethylene Glycols] which results in increased expression of PHLDA1 mRNA (PMID 24888373)
- [ormosil binds to Polyethylene Glycols] which results in increased expression of PLAU mRNA (PMID 24888373)
- [ormosil binds to Polyethylene Glycols] which results in increased expression of PLAUR mRNA (PMID 24888373)
- [ormosil binds to Polyethylene Glycols] which results in increased expression of PLIN2 mRNA (PMID 24888373)
- [ormosil binds to Polyethylene Glycols] which results in increased expression of PODXL mRNA (PMID 24888373)
- [Polyethylene Glycols binds to PON1 protein] which results in increased hydrolysis of O,O-diethyl O-3,5,6-trichloro-2-pyridyl phosphate (PMID 22414384)
- [Polyethylene Glycols binds to PON1 protein] which results in increased hydrolysis of Paraoxon (PMID 22414384)
- [Polyethylene Glycols binds to PON1 protein] which results in increased hydrolysis of phenyl acetate (PMID 22414384)
- [Polyethylene Glycols binds to PON1 protein] which results in increased stability of PON1 protein (PMID 22414384)
- [ormosil binds to Polyethylene Glycols] which results in increased expression of PRKCE mRNA (PMID 24888373)
- [ormosil binds to Polyethylene Glycols] which results in decreased expression of PROC mRNA (PMID 24888373)
- [ormosil binds to Polyethylene Glycols] which results in decreased expression of PRR15L mRNA (PMID 24888373)
- [ormosil binds to Polyethylene Glycols] which affects the expression of PTGS2 mRNA (PMID 24888373)
- [ormosil binds to Polyethylene Glycols] which results in increased expression of PTPRR mRNA (PMID 24888373)
- [ormosil binds to Polyethylene Glycols] which results in increased expression of PTX3 mRNA (PMID 24888373)
- [ormosil binds to Polyethylene Glycols] which results in decreased expression of QPRT mRNA (PMID 24888373)
- [ormosil binds to Polyethylene Glycols] which results in decreased expression of RASGRP3 mRNA (PMID 24888373)
- [ormosil binds to Polyethylene Glycols] which results in increased expression of RGS2 mRNA (PMID 24888373)
- [ormosil binds to Polyethylene Glycols] which results in decreased expression of RNASE4 mRNA (PMID 24888373)
- [ormosil binds to Polyethylene Glycols] which results in decreased expression of RND1 mRNA (PMID 24888373)
- [ormosil binds to Polyethylene Glycols] which results in increased expression of RNF182 mRNA (PMID 24888373)
- [ormosil binds to Polyethylene Glycols] which results in increased expression of RPS6KA5 mRNA (PMID 24888373)
- [ormosil binds to Polyethylene Glycols] which results in increased expression of RUNX2 mRNA (PMID 24888373)
- [ormosil binds to Polyethylene Glycols] which results in decreased expression of SAA1 mRNA (PMID 24888373)
- [ormosil binds to Polyethylene Glycols] which results in decreased expression of SAMD11 mRNA (PMID 24888373)
- [ormosil binds to Polyethylene Glycols] which results in increased expression of SERPINB8 mRNA (PMID 24888373)
- [ormosil binds to Polyethylene Glycols] which results in decreased expression of SERPINF1 mRNA (PMID 24888373)
- [ormosil binds to Polyethylene Glycols] which results in increased expression of SFMBT2 mRNA (PMID 24888373)
- [ormosil binds to Polyethylene Glycols] which results in increased expression of SFRP1 mRNA (PMID 24888373)
- [ormosil binds to Polyethylene Glycols] which results in decreased expression of SFRP4 mRNA (PMID 24888373)
- [ormosil binds to Polyethylene Glycols] which results in decreased expression of SFTPC protein (PMID 24888373)
- [ormosil binds to Polyethylene Glycols] which results in increased expression of SH2D5 mRNA (PMID 24888373)
- [ormosil binds to Polyethylene Glycols] which results in increased expression of SHC3 mRNA (PMID 24888373)
- [ormosil binds to Polyethylene Glycols] which results in increased expression of SLC6A15 mRNA (PMID 24888373)
- [ormosil binds to Polyethylene Glycols] which results in decreased expression of SLC7A7 mRNA (PMID 24888373)
- [ormosil binds to Polyethylene Glycols] which results in decreased expression of SLPI mRNA (PMID 24888373)
- [ormosil binds to Polyethylene Glycols] which results in increased expression of SMOX mRNA (PMID 24888373)
- [ormosil binds to Polyethylene Glycols] which results in increased expression of SP5 mRNA (PMID 24888373)
- [ormosil binds to Polyethylene Glycols] which results in increased expression of SPHK1 mRNA (PMID 24888373)
- [ormosil binds to Polyethylene Glycols] which results in increased expression of SPOCD1 mRNA (PMID 24888373)
- [ormosil binds to Polyethylene Glycols] which results in increased expression of SSTR5 mRNA (PMID 24888373)
- [ormosil binds to Polyethylene Glycols] which results in decreased expression of ST6GALNAC1 mRNA (PMID 24888373)
- [ormosil binds to Polyethylene Glycols] which results in increased expression of STC2 mRNA (PMID 24888373)
- [ormosil binds to Polyethylene Glycols] which results in decreased expression of SULT2B1 mRNA (PMID 24888373)
- [ormosil binds to Polyethylene Glycols] which results in decreased expression of TF mRNA (PMID 24888373)
- [ormosil binds to Polyethylene Glycols] which results in increased expression of TGM2 mRNA (PMID 24888373)
- [ormosil binds to Polyethylene Glycols] which results in increased expression of TMEM158 mRNA (PMID 24888373)
- [ormosil binds to Polyethylene Glycols] which results in decreased expression of TMEM37 mRNA (PMID 24888373)
- [ormosil binds to Polyethylene Glycols] which results in decreased expression of TMEM45B mRNA (PMID 24888373)
- [ormosil binds to Polyethylene Glycols] which results in increased expression of TNFRSF25 mRNA (PMID 24888373)
- [ormosil binds to Polyethylene Glycols] which results in decreased expression of TNNC1 mRNA (PMID 24888373)
- [ormosil binds to Polyethylene Glycols] which results in increased expression of TNS4 mRNA (PMID 24888373)
- [ormosil binds to Polyethylene Glycols] which results in increased expression of TOX2 mRNA (PMID 24888373)
- [ormosil binds to Polyethylene Glycols] which results in increased expression of TRABD2B mRNA (PMID 24888373)
- [ormosil binds to Polyethylene Glycols] which results in increased expression of UAP1L1 mRNA (PMID 24888373)
- [ormosil binds to Polyethylene Glycols] which results in increased expression of VEGFC mRNA (PMID 24888373)
- [ormosil binds to Polyethylene Glycols] which results in decreased expression of VIL1 mRNA (PMID 24888373)
- [ormosil binds to Polyethylene Glycols] which results in increased expression of WDR33 mRNA (PMID 24888373)
- [ormosil binds to Polyethylene Glycols] which results in increased expression of ZEB2 mRNA (PMID 24888373)

Effects on cell and tissue processes:
- [ormosil binds to Polyethylene Glycols] which results in decreased cell population proliferation, in Lung, Cell Line, Tumor (PMID 24888373)
- [Silver analog co-treated with Polyethylene Glycols] results in decreased cell population proliferation, in Keratinocytes, Cell Line (PMID 27021274)
- Polyethylene Glycols inhibits the reaction [[2,3,5-trichloro-6-phenyl-(1,4)benzoquinone results in decreased plasma membrane organization] which results in increased export across plasma membrane], in HeLa Cells (PMID 30977640)
- [Silver analog co-treated with Polyethylene Glycols] results in increased negative regulation of mitotic cell cycle, in Keratinocytes, Cell Line (PMID 27021274)
- Polyethylene Glycols inhibits the reaction [2,3,5-trichloro-6-phenyl-(1,4)benzoquinone results in decreased plasma membrane organization], in HeLa Cells (PMID 30977640)
- [Silver analog co-treated with Polyethylene Glycols] results in increased reactive oxygen species biosynthetic process, in Keratinocytes, Cell Line (PMID 27021274)
- [ormosil binds to Polyethylene Glycols] which results in increased reactive oxygen species metabolic process, in Lung, Cell Line, Tumor (PMID 24888373)
- [ormosil binds to Polyethylene Glycols] which results in increased reactive oxygen species metabolic process, in Lung, Fibroblasts, Cell Line (PMID 24888373)
- [Nifedipine co-treated with [Pharmaceutical Vehicles co-treated with Polyethylene Glycols co-treated with Ethanol]] results in decreased regulation of blood pressure, in Blood Vessels (PMID 3358882)
- [Pharmaceutical Vehicles co-treated with Polyethylene Glycols co-treated with Ethanol] results in decreased regulation of blood pressure, in Blood Vessels (PMID 3358882)
- [Nifedipine co-treated with [Pharmaceutical Vehicles co-treated with Polyethylene Glycols co-treated with Ethanol]] results in increased vasodilation, in Blood Vessels (PMID 3358882)
- [Pharmaceutical Vehicles co-treated with Polyethylene Glycols co-treated with Ethanol] results in increased vasodilation, in Blood Vessels (PMID 3358882)
